# Genipin
KEGG compound C09780

## Properties
* Formula: C11H14O5
* Exact mass: 226.0841
* Mol weight: 226.23

## Classification
* Phytochemical compounds > Terpenoids > Monoterpenoids (C10) > Iridoids
* Dietary phytochemicals [br08012.html] > Other phytochemicals

## Cross-references
* CAS: 6902-77-8
* PubChem: 11968
* KNApSAcK: C00000321
* NIKKAJI: J14.581E
